Hydrochlorothiazide
Homo sapiens, Comparative Toxicogenomics Database, MeSH D006852

Hydrochlorothiazide affects the expression of mRNA:
- HLA-DPA1, HLA-DRB1, HLA-E, HLA-F, MR1 (PMID 25811541)

Hydrochlorothiazide affects the secretion of protein:
- AVP (PMID 6635723)

Hydrochlorothiazide results in increased activity of protein:
- REN (PMID 1930859)

Hydrochlorothiazide results in increased expression of protein:
- REN (PMID 12569265)

Interactions in context:
- ABCC4 protein results in increased transport of Hydrochlorothiazide (PMID 17939016)
- Losartan promotes the reaction [Hydrochlorothiazide results in increased expression of REN protein] (PMID 12569265)
- Sodium affects the reaction [Hydrochlorothiazide results in increased activity of REN protein] (PMID 1930859)

Effects on cell and tissue processes:
- Hydrochlorothiazide results in increased cell death, in Skin, Keratinocytes, Cell Line (PMID 12147042)
- [Losartan co-treated with Hydrochlorothiazide] results in decreased glomerular filtration, in Cardiovascular System (PMID 19698011)
- Hydrochlorothiazide results in decreased positive regulation of urine volume, in Urinary Tract (PMID 6588700)
- [Indomethacin co-treated with Hydrochlorothiazide] results in decreased positive regulation of urine volume, in Urinary Tract (PMID 6588700)
- [Amlodipine co-treated with Hydrochlorothiazide] results in increased regulation of blood pressure, in Cardiovascular System (PMID 19384192)
- [Amlodipine co-treated with Valsartan] promotes the reaction [Hydrochlorothiazide results in decreased regulation of blood pressure], in Cardiovascular System (PMID 20517471)
- [Enalapril co-treated with Hydrochlorothiazide] results in decreased regulation of blood pressure, in Cardiovascular System (PMID 10915394, 8519044)
- [Hydrochlorothiazide co-treated with aliskiren] results in decreased regulation of blood pressure, in Cardiovascular System (PMID 21660247)
- [Hydrochlorothiazide co-treated with Amlodipine] promotes the reaction [Valsartan results in decreased regulation of blood pressure], in Cardiovascular System (PMID 20517471)
- [Hydrochlorothiazide co-treated with Enalapril] results in decreased regulation of blood pressure, in Cardiovascular System (PMID 2824570)
- [Hydrochlorothiazide co-treated with Propranolol] results in decreased regulation of blood pressure, in Cardiovascular System (PMID 2574640)
- [Hydrochlorothiazide co-treated with Valsartan] promotes the reaction [Amlodipine results in decreased regulation of blood pressure], in Cardiovascular System (PMID 20517471)
- [Hydrochlorothiazide co-treated with Valsartan] results in decreased regulation of blood pressure, in Cardiovascular System (PMID 15509131, 15978306)
- Hydrochlorothiazide promotes the reaction [Atenolol results in decreased regulation of blood pressure], in Cardiovascular System (PMID 2442551, 6367371, 6753891)
- Hydrochlorothiazide promotes the reaction [Cilazapril results in decreased regulation of blood pressure], in Cardiovascular System (PMID 1532534)
- Hydrochlorothiazide promotes the reaction [Clonidine results in decreased regulation of blood pressure], in Cardiovascular System (PMID 6599488, 779587)
- Hydrochlorothiazide promotes the reaction [Enalapril results in decreased regulation of blood pressure], in Cardiovascular System (PMID 16331117)
- Hydrochlorothiazide promotes the reaction [Eplerenone results in decreased regulation of blood pressure], in Cardiovascular System (PMID 16169319)
- Hydrochlorothiazide promotes the reaction [Lisinopril results in decreased regulation of blood pressure], in Cardiovascular System (PMID 2442551, 7995312)
- Hydrochlorothiazide promotes the reaction [Losartan results in decreased regulation of blood pressure], in Cardiovascular System (PMID 14643578, 16169319, 19698011)
- Hydrochlorothiazide promotes the reaction [Nifedipine results in decreased regulation of blood pressure], in Cardiovascular System (PMID 7995312)
- Hydrochlorothiazide promotes the reaction [olmesartan results in decreased regulation of blood pressure], in Blood Vessels (PMID 16208152, 17142202)
- Hydrochlorothiazide promotes the reaction [Practolol results in decreased regulation of blood pressure], in Cardiovascular System (PMID 779587)
- Hydrochlorothiazide promotes the reaction [Valsartan results in decreased regulation of blood pressure], in Blood Vessels (PMID 17142202)
- Hydrochlorothiazide results in decreased regulation of blood pressure, in Blood Vessels (PMID 2642658, 9758086, 9829161)
- Hydrochlorothiazide results in decreased regulation of blood pressure, in Cardiovascular System (PMID 12572707, 14643578, 1532534)
- Hydrochlorothiazide results in decreased regulation of blood pressure, in Brachial Artery (PMID 12460706)
- Ibuprofen inhibits the reaction [Hydrochlorothiazide results in decreased regulation of blood pressure], in Cardiovascular System (PMID 8227469)
- [Irbesartan co-treated with Hydrochlorothiazide] results in decreased regulation of blood pressure, in Cardiovascular System (PMID 17532722, 21091220)
- Lisinopril promotes the reaction [Hydrochlorothiazide results in decreased regulation of blood pressure], in Cardiovascular System (PMID 8552268)
- [Losartan co-treated with Hydrochlorothiazide] results in decreased regulation of blood pressure, in Cardiovascular System (PMID 10915394)
- Losartan promotes the reaction [Hydrochlorothiazide results in decreased regulation of blood pressure], in Cardiovascular System (PMID 14643578)
- Naproxen inhibits the reaction [Hydrochlorothiazide results in decreased regulation of blood pressure], in Cardiovascular System (PMID 8227469)
- [Pindolol co-treated with Hydrochlorothiazide] results in decreased regulation of blood pressure, in Blood Vessels (PMID 973972)
- Sodium deficiency promotes the reaction [Hydrochlorothiazide results in decreased regulation of blood pressure], in Cardiovascular System (PMID 1930859)
- [spirapril co-treated with Hydrochlorothiazide] results in decreased regulation of blood pressure, in Blood Vessels (PMID 2238185)
- [Triamterene co-treated with Hydrochlorothiazide] results in decreased regulation of blood pressure, in Cardiovascular System (PMID 2820329)
- [urapidil co-treated with Hydrochlorothiazide] results in decreased regulation of blood pressure, in Blood Vessels (PMID 9829161)
- [Valsartan co-treated with Hydrochlorothiazide] results in decreased regulation of blood pressure, in Cardiovascular System (PMID 21091220, 21728903)
- [Valsartan co-treated with Hydrochlorothiazide] results in increased regulation of blood pressure, in Cardiovascular System (PMID 19384192)
- Hydrochlorothiazide results in increased renal sodium excretion, in Cardiovascular System (PMID 1930859)
- Hydrochlorothiazide results in increased renal sodium excretion, in Urinary Tract (PMID 6504708)
- Hydrochlorothiazide results in increased renal sodium excretion, in Urine (PMID 8435375)
